Knockout of OsNAC113 results in signal pathway changes
Knockout of the OsNAC113 Transcription Factor Causes High Salt Resistance in Rice. Bo Wang, et al. Plants (Basel). 2025 Dec;14(23). PMC12694509, F5

Knockout of OsNAC113 results in signal pathway changes. (a) Phenylpropanoid and (b) flavonoid biosynthesis. (c) Proteasome; (d) non-homologous end-joining. The biosynthetic schemes were taken from the KEGG library. Red represents upregulated expression, green represents downregulated expression
